RHEA:24040: NADPH--hemoprotein reductase

Enzyme classification: EC 1.6.2.4, NADPH--hemoprotein reductase
Equation: 2 oxidized [cytochrome P450] + NADPH = 2 reduced [cytochrome P450] + NADP(+) + H(+)
Left side:
- 2 x oxidized [cytochrome P450]: GENERIC:14627; reactive part Fe(III)-heme b (CHEBI:55376)
- NADPH [NADPH(4−)]: CHEBI:57783; formula C21H26N7O17P3, charge -4; SMILES NC(=O)C1=CN([C@@H]2O[C@H](COP(=O)([O-])OP(=O)([O-])OC[C@H]3O[C@@H](n4cnc5c(N)ncnc54)[C@H](OP(=O)([O-])[O-])[C@@H]3O)[C@@H](O)[C@H]2O)C=CC1
Right side:
- 2 x reduced [cytochrome P450]: GENERIC:14628; reactive part heme b (CHEBI:60344)
- NADP(+) [NADP(3−)]: CHEBI:58349; formula C21H25N7O17P3, charge -3; SMILES NC(=O)c1ccc[n+]([C@@H]2O[C@H](COP(=O)([O-])OP(=O)([O-])OC[C@H]3O[C@@H](n4cnc5c(N)ncnc54)[C@H](OP(=O)([O-])[O-])[C@@H]3O)[C@@H](O)[C@H]2O)c1
- H(+) [hydron]: CHEBI:15378; formula H, charge 1; SMILES [H+]
Reaction SMILES (left to right): C=CC1=C(C)/C2=C/C3=C(C=C)C(C)=C4/C=C5/C(C)=C(CCC(=O)[O-])C6=[N+]5[Fe-]5(N43)N3C(=C6)C(CCC(=O)[O-])=C(C)/C3=C/C1=[N+]25.C=CC1=C(C)/C2=C/C3=C(C=C)C(C)=C4/C=C5/C(C)=C(CCC(=O)[O-])C6=[N+]5[Fe-]5(N43)N3C(=C6)C(CCC(=O)[O-])=C(C)/C3=C/C1=[N+]25.NC(=O)C1=CN([C@@H]2O[C@H](COP(=O)([O-])OP(=O)([O-])OC[C@H]3O[C@@H](N4C=NC5=C4N=CN=C5N)[C@H](OP(=O)([O-])[O-])[C@@H]3O)[C@@H](O)[C@H]2O)C=CC1>>C=CC1=C(C)/C2=C/C3=C(C=C)C(C)=C4/C=C5/C(C)=C(CCC(=O)[O-])C6=[N+]5[Fe-2]5(N43)N3C(=C6)C(CCC(=O)[O-])=C(C)/C3=C/C1=[N+]25.C=CC1=C(C)/C2=C/C3=C(C=C)C(C)=C4/C=C5/C(C)=C(CCC(=O)[O-])C6=[N+]5[Fe-2]5(N43)N3C(=C6)C(CCC(=O)[O-])=C(C)/C3=C/C1=[N+]25.NC(=O)C1=CC=C[N+]([C@@H]2O[C@H](COP(=O)([O-])OP(=O)([O-])OC[C@H]3O[C@@H](N4C=NC5=C4N=CN=C5N)[C@H](OP(=O)([O-])[O-])[C@@H]3O)[C@@H](O)[C@H]2O)=C1.[H+]
Status: approved, chemically balanced.
Gene Ontology function: GO:0003958 NADPH-hemoprotein reductase activity
Cross-references: MetaCyc NADPH--FERRIHEMOPROTEIN-REDUCTASE-RXN

Enzymes curated in Swiss-Prot (53 proteins, 43 organisms):
- Artemisia annua (Sweet wormwood): CPR2, NADPH--cytochrome P450 reductase 2 (A0A2U1KZS6; by sequence model); CPR1, NADPH--cytochrome P450 reductase 1 (A0A2U1LIM9; experimental; PMID:16612385)
- Aspergillus fumigatus (strain ATCC MYA-4609 / CBS 101355 / FGSC A1100 / Af293) (Neosartorya fumigata): cprA, NADPH--cytochrome P450 reductase (Q4WM67; experimental; PMID:8912168)
- Aspergillus kawachii (strain NBRC 4308) (White koji mold) (Aspergillus awamori var. kawachi): CYP505E5, Self-sufficient cytochrome P450 monooxygenase CYP505E5 (G7XMT1; experimental; PMID:36607403)
- Aspergillus niger: CYP505E5, Self-sufficient cytochrome P450 monooxygenase CYP505E5 (A0A100IM63; experimental; PMID:36607403); cprA, NADPH--cytochrome P450 reductase (Q00141; experimental; PMID:11594739, PMID:7646819)
- Aspergillus oryzae (strain 3.042) (Yellow koji mold): CYP505C3, Self-sufficient cytochrome P450 monooxygenase CYP505C3 (I7ZK32; experimental; PMID:36607403)
- Aspergillus terreus (strain NIH 2624 / FGSC A1156): cprA, NADPH--cytochrome P450 reductase (Q0CMM0; by sequence model); CYP505E3, Self-sufficient cytochrome P450 monooxygenase CYP505E3 (Q0D1W9; experimental; PMID:32147902, PMID:36607403)
- Bacillus cereus (strain ATCC 14579 / DSM 31 / CCUG 7414 / JCM 2152 / NBRC 15305 / NCIMB 9373 / NCTC 2599 / NRRL B-3711): CYP102A5, Bifunctional cytochrome P450/NADPH--P450 reductase (Q81BF4; experimental; PMID:17945181)
- Bacillus subtilis (strain 168): cypB, Bifunctional cytochrome P450/NADPH--P450 reductase 2 (O08336; experimental; PMID:14741768, PMID:15122913); cypD, Bifunctional cytochrome P450/NADPH--P450 reductase 1 (O08394; experimental; PMID:15122913, PMID:15375636)
- Exserohilum turcicum (strain 28A) (Northern leaf blight fungus) (Setosphaeria turcica): CYP505U2, Self-sufficient cytochrome P450 monooxygenase CYP505U2 (R0IGL9; experimental; PMID:36607403)
- Fusarium oxysporum (Fusarium vascular wilt): CYP505, Bifunctional cytochrome P450/NADPH--P450 reductase (Q9Y8G7; experimental; PMID:11985584, PMID:8830036)
- Hypocrea virens (strain Gv29-8 / FGSC 10586) (Gliocladium virens) (Trichoderma virens): CYP505P1, Self-sufficient cytochrome P450 monooxygenase CYP505P1 (G9MLG2; experimental; PMID:36607403)
- Oidiodendron maius (strain Zn): CYP505AG1, Self-sufficient cytochrome P450 monooxygenase CYP505AG1 (A0A0C3HJL3; experimental; PMID:36607403)
- Oryza sativa subsp. japonica (Rice): CPR2, NADPH--cytochrome P450 reductase 2 (Q0J705; physiological direction left-to-right; experimental; PMID:23053415); CPR3, NADPH--cytochrome P450 reductase 3 (Q653S9; physiological direction left-to-right; experimental; PMID:23053415); CPR1, NADPH--cytochrome P450 reductase 1 (Q7X7K8; physiological direction left-to-right; experimental; PMID:23053415)
- Penicillium camemberti (strain FM 013): CYP505E4, Self-sufficient cytochrome P450 monooxygenase CYP505E4 (A0A0G4P2K0; experimental; PMID:36607403)
- Penicillium expansum (Blue mold rot fungus): CYP505E4, Self-sufficient cytochrome P450 monooxygenase CYP505E4 (A0A0A2J1Z6; experimental; PMID:36607403)
- Penicillium freii: CYP505E4, Self-sufficient cytochrome P450 monooxygenase CYP505E4 (A0A101MN42; experimental; PMID:36607403)
- Phanerodontia chrysosporium (White-rot fungus) (Sporotrichum pruinosum): CYP505D6, Self-sufficient cytochrome P450 monooxygenase CYP505E3 (G5EJN7; experimental; PMID:30171007); CPR, NADPH--cytochrome P450 reductase (Q9HDG2; by sequence model)
- Priestia megaterium (strain ATCC 14581 / DSM 32 / CCUG 1817 / JCM 2506 / NBRC 15308 / NCIMB 9376 / NCTC 10342 / NRRL B-14308 / VKM B-512 / Ford 19) (Bacillus megaterium): cyp102A1, Bifunctional cytochrome P450/NADPH--P450 reductase (P14779; experimental; PMID:11695889, PMID:11695892, PMID:14653735, PMID:16403573, PMID:16566047, PMID:17077084, PMID:1727637, PMID:17868686, PMID:18004886, PMID:18020460, PMID:18298086, PMID:18619466, PMID:18721129, PMID:19492389, PMID:20180779, PMID:21110374, PMID:21875028, PMID:3106359, PMID:7578081)
- Saccharomyces cerevisiae (strain ATCC 204508 / S288c) (Baker's yeast): NCP1, NADPH--cytochrome P450 reductase (P16603; experimental; PMID:11485306, PMID:9368374, PMID:9468503)
- Sorghum bicolor (Sorghum) (Sorghum vulgare): CPR, NADPH--cytochrome P450 reductase (C5YJG8; physiological direction left-to-right; experimental; PMID:32332088)
- Alternaria alternata (Alternaria rot fungus) (Torula alternata): ALT2, Bifunctional cytochrome P450/NADPH--P450 reductase ALT2 (A0A3G9HRC2; by similarity)
- Arabidopsis thaliana (Mouse-ear cress): ATR1, NADPH--cytochrome P450 reductase 1 (Q9SB48; by sequence model); ATR2, NADPH--cytochrome P450 reductase 2 (Q9SUM3; by sequence model)
- Aspergillus nidulans (strain FGSC A4 / ATCC 38163 / CBS 112.46 / NRRL 194 / M139) (Emericella nidulans): cprA, NADPH--cytochrome P450 reductase (Q5BFT5; by sequence model)
- Aspergillus niger (strain ATCC MYA-4892 / CBS 513.88 / FGSC A1513): CYP505E1, Self-sufficient cytochrome P450 monooxygenase CYP505E1 (A2QLV1; by sequence model); cprA, NADPH--cytochrome P450 reductase (A2QS05; by sequence model)
- Aspergillus oryzae (strain ATCC 42149 / RIB 40) (Yellow koji mold): cprA, NADPH--cytochrome P450 reductase (Q2UHA7; by sequence model); CYP505A3, Bifunctional cytochrome P450/NADPH--P450 reductase (Q2UNA2; by similarity)
- Bos taurus (Bovine): POR, NADPH--cytochrome P450 reductase (Q3SYT8; by sequence model)
- Candida maltosa (Yeast): NCP1, NADPH--cytochrome P450 reductase (P50126; by sequence model)
- Candida tropicalis (Yeast): NCP1, NADPH--cytochrome P450 reductase (P37201; by sequence model)
- Catharanthus roseus (Madagascar periwinkle) (Vinca rosea): CPR, NADPH--cytochrome P450 reductase (Q05001; by sequence model)
- Cavia porcellus (Guinea pig): Por, NADPH--cytochrome P450 reductase (P37039; by sequence model)
- Dictyostelium discoideum (Social amoeba): redB, NADPH--cytochrome P450 reductase (Q55CT1; by sequence model)
- Drosophila melanogaster (Fruit fly): Cpr, NADPH--cytochrome P450 reductase (Q27597; by sequence model)
- Gibberella moniliformis (strain M3125 / FGSC 7600) (Maize ear and stalk rot fungus) (Fusarium verticillioides): FUM6, Bifunctional cytochrome P450/NADPH--P450 reductase (Q9HGE0; by similarity)
- Homo sapiens (Human): POR, NADPH--cytochrome P450 reductase (P16435; by sequence model)
- Mus musculus (Mouse): Por, NADPH--cytochrome P450 reductase (P37040; by sequence model)
- Musca domestica (House fly): NADPH--cytochrome P450 reductase (Q07994; by sequence model)
- Oryctolagus cuniculus (Rabbit): POR, NADPH--cytochrome P450 reductase (P00389; by sequence model)
- Piper nigrum (Black pepper): CPR, NADPH--cytochrome P450 reductase (A0A7T9QPQ1; by sequence model)
- Rattus norvegicus (Rat): Por, NADPH--cytochrome P450 reductase (P00388; by sequence model)
- Salmo trutta (Brown trout): por, NADPH--cytochrome P450 reductase (P19618; by sequence model)
- Schizosaccharomyces pombe (strain 972 / ATCC 24843) (Fission yeast): ccr1, NADPH--cytochrome P450 reductase (P36587; by sequence model)
- Sus scrofa (Pig): POR, NADPH--cytochrome P450 reductase (P04175; by sequence model)
- Vigna radiata var. radiata (Mung bean) (Phaseolus aureus): NADPH--cytochrome P450 reductase (P37116; by sequence model)

Literature: PMID:12773143, PMID:4389465, PMID:11329262, PMID:14007123, PMID:14275154, PMID:9237990, PMID:4378860, PMID:8589067
